Target: RALGDS
Organism: Homo sapiens
Identifier: Q12967
Protein name: Ral guanine nucleotide dissociation stimulator

Regulation collected from pathway and interaction resources:
HRAS (GTPase HRas) activates RALGDS [BioGRID, DIP, HINT, HPRD, InnateDB, IntAct, KEGG, KEGG-MEDICUS, Lit-BM-17, NetPath, SPIKE, Wang; PMID 9038168, 24441586, 10783161, 10922060, 11786539, 15031288, 7809086, 7972015, 9150145, 9154803, 10545207, 20936779, 25241761, 11313862, 8550624, 17145710]
RAP1A (Ras-related protein Rap-1A) activates (majority of sources) or inhibits RALGDS [CA1, HINT, HPRD, InnateDB, KEGG, Lit-BM-17, NetPath; PMID 7809086, 8636102, 10085114, 10922060, 11786539, 15856025, 23236378, 10022812]
KRAS (GTPase KRas) activates RALGDS [HINT, HPRD, InnateDB, KEGG, KEGG-MEDICUS, Lit-BM-17, Wang; PMID 10783161, 7809086, 21988832]
RAP2A (Ras-related protein Rap-2a) activates RALGDS [CA1, Cui2007, HINT, HPRD, Lit-BM-17, Wang; PMID 10085114, 11786539, 28405688]
RRAS2 (Ras-related protein R-Ras2) activates RALGDS [HINT, HPRD, KEGG, Lit-BM-17; PMID 11788587, 21988832]
MAPK3 (Mitogen-activated protein kinase 3) acts on RALGDS [HPRD, PhosphoPoint; PMID 9155018]
NF2 (Merlin) inhibits RALGDS [HPRD, Wang; PMID 16007223]
NRAS (GTPase NRas) activates RALGDS [CA1, Cui2007, KEGG, KEGG-MEDICUS, Wang; PMID 7809086]
PDPK1 (3-phosphoinositide-dependent protein kinase 1) activates RALGDS [HPRD, PhosphoPoint, Wang; PMID 11889038]
RRAS (Ras-related protein R-Ras) activates RALGDS [HPRD, KEGG, Lit-BM-17; PMID 7809086]
Signalling regulators without a cited paper, each activates RALGDS: AKT1 [Wang]; GNL3 [KEGG]; RAC1 [Cui2007, Wang]
Signalling regulators without a cited paper, each activates (majority of sources) or inhibits RALGDS: TERF2IP [Cui2007, KEGG, Wang]
AR (Androgen receptor) regulates transcription of RALGDS [HTRIdb; PMID 20610535]
Transcription factors without a cited paper, each regulates transcription of RALGDS: E2F1 [PAZAR, RegNetwork, TRED, DoRothEA confidence A]
Binding partners, no direction known: ARRB2 [HPRD, Lit-BM-17; PMID 12105416]; MRAS [BioGRID, HINT, HPRD; PMID 9400994, 10498616]; RAP1B [HINT, HuRI, Lit-BM-17; PMID 22705156, 21988832]; RAP2B [HINT, HPRD, Lit-BM-17; PMID 10085114, 11786539]; RIT2 [HPRD, InnateDB, SPIKE; PMID 10545207, 17145710]

Intercellular roles and location: intracellular
NetPath pathways: Epidermal growth factor receptor (EGFR); Thyroid-stimulating hormone (TSH)